Biosynthesis of all known wyosine bases
TYW1: A radical SAM enzyme involved in the biosynthesis of wybutosine bases. Anthony P. Young, et al. Methods Enzymol. 2018;606:119-153. PMC6448148, F1

The biosynthetic pathway for wyosine derivatives starting from guanosine.

Possible Homo sapiens genes, matched automatically to the figure's text: TYW5, MT-TA, TYW3, TYW1
